Pthlh: innate immunity interactions
Curated in InnateDB. Organism: Mus musculus.

Sox2 interacts with Pthlh (physical association; Pthlh dna). chromatin immunoprecipitation assay, squamous epithelial cell, squamous cell carcinoma cell, PMID 24909994